Pathway figure: Metabolic regulation adapting to high methanol environment in the methylotrophic yeast Ogataea methanolica
Paper: Metabolic regulation adapting to high methanol environment in the methylotrophic yeast Ogataea methanolica . Hao‐Liang Cai, et al. Microb Biotechnol. 2021 Jul;14(4):1512-1524. PMC8313246, F1
Candidate Homo sapiens genes, from OCR of the figure and alias matching: ESD, BAAT, RASA1, RGS6, FBP1, FOLR1, FOLR2, FUBP1, RAB14

Caption: The methanol metabolic pathway in O. methanolica. Mod1p and Mod2p, alcohol oxidase isozymes; Das1p, dihydroxyacetone synthase; Cta1p, catalase; Fld1p, formaldehyde dehydrogenase; FGH, S‐formylglutathione hydrolase; Fdh1p, formate dehydrogenase; HCHO, formaldehyde; GSH, glutathione; Gs‐CH2OH, S‐hydroxymethylglutathione; Gs‐CHO, S‐formylglutathione; Xu5P, xylulose 5‐phosphate; DHA, dihydroxyacetone; GAP, glyceraldehyde 3‐phosphate; FBP, fructose 1,6‐bisphosphate; F6P fructose 6‐bisphosphate; E4P, erythrose 4‐phosphate; S7P, sedoheptulose 7‐phosphate; R5P, ribose 5‐phosphate; Rul5P, ribulose 5‐phosphate.
